Selenoprotein P (gene SEPP1, UniProt P49907, BMDBP01621)

Organism: Bos taurus
Type: enzyme
General function: Inorganic ion transport and metabolism
Specific function: Constitutes a major selenium pool in the brain and may play an important role in developing and/or modulating the morphology of neurons and/or glial cells.

Associated metabolites:
Selenium; Selenocysteine